MNXR162848: Triacylglycerol acylhydrolase (18:2(9Z,12Z)/20:5(5Z,8Z,11Z,14Z,17Z)/20:4(5Z,8Z,11Z,14Z))

Reaction: 1,2-Diacyl-sn-glycerol(18:2(9Z,12Z)/20:5(5Z,8Z,11Z,14Z,17Z)) + (5Z,8Z,11Z,14Z)-eicosatetraenoate = Triacylglycerol (18:2(9Z,12Z)/20:5(5Z,8Z,11Z,14Z,17Z)/20:4(5Z,8Z,11Z,14Z)) + H2O
Not balanced or not checked.
Compounds:
- 1,2-Diacyl-sn-glycerol(18:2(9Z,12Z)/20:5(5Z,8Z,11Z,14Z,17Z)) (MNXM1091559; biggM:12dgr182n6205n3)
- (5Z,8Z,11Z,14Z)-eicosatetraenoate (MNXM1107770; chebi:32395), C20H31O2, charge -1, SMILES CCCCC/C=C\C/C=C\C/C=C\C/C=C\CCCC(=O)[O-]
- Triacylglycerol (18:2(9Z,12Z)/20:5(5Z,8Z,11Z,14Z,17Z)/20:4(5Z,8Z,11Z,14Z)) (MNXM1094225; biggM:tag182n6205n3204n6)
- H2O (WATER; mnx:WATER), H2O, charge 0, SMILES [H]O[H]

The same reaction in each source database:
- BiGG TAGAH_LNA_EPA_ARA_c (Triacylglycerol acylhydrolase (18:2(9Z,12Z)/20:5(5Z,8Z,11Z,14Z,17Z)/20:4(5Z,8Z,11Z,14Z))): H+ + Arachidonic acid + 1,2-Diacyl-sn-glycerol(18:2(9Z,12Z)/20:5(5Z,8Z,11Z,14Z,17Z)) = H2O H2O + Triacylglycerol (18:2(9Z,12Z)/20:5(5Z,8Z,11Z,14Z,17Z)/20:4(5Z,8Z,11Z,14Z))
